RHEA:21932: S-adenosyl-L-methionine lyase

Enzyme classification: EC 4.4.1.42, S-adenosyl-L-methionine lyase
Equation: S-adenosyl-L-methionine = L-homoserine lactone + S-methyl-5'-thioadenosine
Left side:
- S-adenosyl-L-methionine [S-adenosyl-L-methionine zwitterion]: CHEBI:59789; formula C15H23N6O5S, charge 1; SMILES C[S+](CC[C@H]([NH3+])C(=O)[O-])C[C@H]1O[C@@H](n2cnc3c(N)ncnc32)[C@H](O)[C@@H]1O
Right side:
- L-homoserine lactone [L-homoserine lactone(1+)]: CHEBI:58633; formula C4H8NO2, charge 1; SMILES [NH3+][C@H]1CCOC1=O
- S-methyl-5'-thioadenosine [5'-S-methyl-5'-thioadenosine]: CHEBI:17509; formula C11H15N5O3S, charge 0; SMILES CSC[C@H]1O[C@@H](n2cnc3c(N)ncnc32)[C@H](O)[C@@H]1O
Reaction SMILES (left to right): C[S+](CC[C@H]([NH3+])C(=O)[O-])C[C@H]1O[C@@H](N2C=NC3=C2N=CN=C3N)[C@H](O)[C@@H]1O>>[NH3+][C@H]1CCOC1=O.CSC[C@H]1O[C@@H](N2C=NC3=C2N=CN=C3N)[C@H](O)[C@@H]1O
Status: approved, chemically balanced.
Gene Ontology function: GO:0047625 S-adenosyl-L-methionine lyase activity
Cross-references: MetaCyc ADENOSYLMETHIONINE-CYCLOTRANSFERASE-RXN; KEGG R00180

Enzymes curated in Swiss-Prot (1 proteins, 1 organisms):
- Enterobacteria phage T3 (Bacteriophage T3): S-Adenosylmethionine lyase (P07693; experimental; PMID:33567250, PMID:34340545)

Literature: PMID:13610898, PMID:13672964, PMID:33567250
